Polyamine:pyruvate transaminase spuC (spuC, PA0299)

Organism: Pseudomonas aeruginosa PAO1
Location: Cytoplasmic
General function: putrescine catabolic process
Specific function: catalytic activity, pyridoxal phosphate binding, transaminase activity